# LexA regulon

Organism: Leuconostoc mesenteroides subsp. mesenteroides ATCC 8293
Source: RegPrecise 3
Regulator type: Transcription factor
Regulation mode: repressor
Size: 14 genes in 8 operons
Method: comparative genomics reconstruction; positions are relative to the first gene's start codon

Regulated operons:
Operon LJ1544
  Site: TTGAACATTTGTTCGT at -54 (score 4.7)
  LJ1544 (LEUM_1714): hypothetical protein
Operon lexA
  Site: ACGAACAAACGTTTGA at -75 (score 5)
  lexA (LEUM_1204): SOS-response regulator and protease LexA, LexA family (EC 3.4.21.88)
Operon dnaE
  Site: GAAAACGGATGTTCGT at -29 (score 4.5)
  dnaE (LEUM_0774): DNA polymerase III alpha subunit (EC 2.7.7.7)
Operon recA
  Site: ACGAACAAATGTTCGA at -82 (score 5.2)
  recA (LEUM_0584): DNA recombinase A
Operon parE-parC
  Site: ACGAACACTGGTTCGT at -36 (score 4.3)
  parE (LEUM_1364): Topoisomerase IV subunit B (EC 5.99.1.-)
  parC (LEUM_1363): Topoisomerase IV subunit A (EC 5.99.1.-)
Operon uvrB-uvrA
  Site: TAGAACGTTTGTTCGT at -89 (score 4.9)
  uvrB (LEUM_0392): Excinuclease ABC, subunit B
  uvrA (LEUM_0393): Excinuclease ABC, subunit A
Operon LEUM_1483-addB-addA
  Site: ACGAACAATCGTGCGC at -62 (score 4.3)
  LEUM_1483: Predicted esterase
  addB (LEUM_1482): ATP-dependent nuclease, subunit B
  addA (LEUM_1481): ATP-dependent nuclease, subunit A
Operon dinP-nrnA-rheB
  Site: AAGAACACTTGTTCCT at -32 (score 3.9)
  dinP (LEUM_1586): DNA polymerase IV (EC 2.7.7.7)
  nrnA (LEUM_1585): 3'-to-5' oligoribonuclease A
  rheB (LEUM_1584): Putative ATP-dependent DNA/RNA helicase

Biological process: SOS response
Effector: DNA damage
Regulator family: LexA
Regulator locus tag: LEUM_1204
Regulog: LexA - Lactobacillaceae
